Organism: Homo sapiens

Regulation collected from pathway and interaction resources:
1. AR (Androgen receptor) regulates transcription of [this gene product] [HTRIdb; PMID 20610535]
2. FOXP3 (Forkhead box protein P3) regulates transcription of [this gene product] [HTRIdb; PMID 20554955]
3. Binding partners, no direction known: ATXN1 [HPRD, SPIKE; PMID 16713569]

Intercellular roles and location: intracellular

Target: R3HDM1
Identifier: Q15032
Protein name: R3H domain-containing protein 1